Immune suppression by Treg
An emerging role of regulatory T-cells in cardiovascular repair and regeneration. Tiffany H.W. Fung, et al. Theranostics. 2020;10(20):8924-8938. PMC7415793, F1

Mechanisms of immune suppression by Treg. (A) Treg can suppress their target cells through direct cell-cell interaction. CTLA4/B7 interaction between Treg and dendritic cells can induce IDO production by dendritic cells, and the overall effect of reduction in tryptophan suppresses the proliferation of effector T cells. LAG3/MHCII interaction between Treg and dendritic cells suppresses dendritic cell maturation. CD4+ effector T cells are suppressed by the HVEM/BTLA and CTLA4/B7 interaction with Treg. (B) Treg also demonstrates paracrine signalling to suppress its targets. IL-10 is shown to suppress the infiltration of neutrophils in the kidney after ischaemic-reperfusion injury. IL-10 can also induce the conversion from M1 macrophages to M2 macrophages. TGF-β1 is also demonstrated to suppress the differentiation of Th1 cells and prevent the development of colitis. IL-35 can suppress the proliferation of CD4+ effector T cells. (C) Another mechanism is metabolic disruption. High affinity IL-2 receptors expressed by Treg depletes IL-2, and this suppresses the activation of CD8+ T cells, CD4+ T cells and NK cells. The ectoenzymes CD39 and CD73 expressed on Treg cell surface catalyse the conversion of ATP to adenosine. Increased adenosine levels inhibit the proliferation and cytokine release by activated CD4+ effector T cells. The overall effect of reduction of ATP leads to reduced maturation of dendritic cells and reduced release of pro-inflammatory IL-1β by monocytes. (D) Treg can induce apoptosis on immune mediators through granzyme/ perforin pathway, and they include monocytes, dendritic cells, NK cells, CD4+ and CD8+ T cells.
